Measured equilibrium constants and enthalpies of enzyme-catalysed reactions
ATP(aq) + pyruvate(aq) + H2O(l) = AMP(aq) + phosphoenolpyruvate(aq) + orthophosphate(aq)
  99SAK/UTS Method: enzymatic assay.
  - K' 52, T 323.15 K, pH 6.5, rating C

Thermodynamics of the reactions of pyruvate, water dikinase (EC 2.7.9.2), NIST TECRDB.